pyrimidine deoxyribonucleosides salvage

Organism: Homo sapiens
Source: HumanCyc 17.1

Reactions in order:
1. H2O + 2'-deoxycytidine => ammonia + 2'-deoxyuridine (EC 3.5.4.5; CYTIDEAM-RXN)
   enzyme: Activation-induced cytidine deaminase, encoded by AICDA
   enzyme: 2'-deoxycytidine deaminase, encoded by CDA; evidence: experimental, PMID 7923172. Note: This enzyme catalyzes the deamination of cytidine and 2'-deoxycytidine to the respective uridine and 2'-deoxyuridine nucleosides. The enzyme was purified 47,000-fold to homogeneity from human placenta and found to be a homotetramer [PMID 7923172]. Using a partial amino acid sequence to design PCR primers, a cDNA has been amplified from a human liver cDNA library.The gene has been expressed in Escherichia coli, and the recombinant protein had a high cytidine deaminase activity [PMID 7923172]. In an independent study a different cDNA has been isolated and used for expression in E. coli with similar results [PMID 8422236]. That study also showed that the mRNA is highly expressed in granulocytes, while expression is very low in fibroblasts, chondrocytes, monocytes, and T- as well as B-cell lines. A later study showed that the enzyme is a potent growth inhibitor of granulocyte-macrophage colony-forming cells, most probably by depleting the cytidine and deoxycytidine pool required for DNA synthesis [PMID 9596658]. The gene has been assigned to chromosome 1 band p35-p36.2 [PMID 8001985]. It consists of four exons and one major and multiple minor transcription initiation sites [PMID 9878810]. The crystal structure of the human enzyme has been reported as a complex with a tight-binding inhibitor, diazepinone riboside [PMID 15689149].
2. 2'-deoxyuridine + ATP => ADP + H+ + dUMP (EC 2.7.1.21, 2.7.1.145; DURIDKI-RXN)
   enzyme: Thymidine kinase, cytosolic, encoded by TK1; located in cytoplasm
   enzyme: thymidine kinase, encoded by TK2; located in mitochondrion; evidence: experimental, PMID 9989599. Note: Thymidine kinase is a mitochondrial specific enzyme that phosphorylates thymidine, deoxyuridine and deoxycytidine and other nucleoside analogs [PMID 9989599]. Defects in the TK2 gene give rise to mitochondrial DNA depletion syndrome type 2 characterized by muscle weakness associated with depletion of mitochondrial DNA [PMID 12391347].
3. 5,10-methylenetetrahydrofolate + dUMP => 7,8-dihydrofolate + dTMP (EC 2.1.1.45; THYMIDYLATESYN-RXN)
   enzyme: thymidylate synthase, encoded by TYMS; evidence: experimental, PMID 2656695. Note: Thymidylate synthase catalyzes the reaction EC 2.1.1.45 which yields dTMP as a byproduct [PMID 9148948]. Due to its role in the synthesis of dTMP and hence DNA it has become a chemotherapeutic target in the treatment of some cancers. Indeed, high levels of thymidine kinase expression are associated with poor prognosis in certain carcinomas [PMID 11804689]. The enzyme is also found in mitochondria where it plays a role in dTMP synthesis for mitochondrial replication [PMID 21876188].
4. thymidine + ATP => ADP + H+ + dTMP (EC 2.7.1.21, 2.7.1.145; THYKI-RXN)
   enzyme: thymidine kinase, encoded by TK2; located in mitochondrion; evidence: experimental, PMID 9989599. Note: Thymidine kinase is a mitochondrial specific enzyme that phosphorylates thymidine, deoxyuridine and deoxycytidine and other nucleoside analogs [PMID 9989599]. Defects in the TK2 gene give rise to mitochondrial DNA depletion syndrome type 2 characterized by muscle weakness associated with depletion of mitochondrial DNA [PMID 12391347].
   enzyme: Thymidine kinase, cytosolic, encoded by TK1; located in cytoplasm
5. 2'-deoxycytidine + a nucleoside triphosphate => a nucleoside diphosphate + H+ + dCMP (EC 2.7.1.74; DEOXYCYTIDINE-KINASE-RXN)
   enzyme: 2'-deoxycytidine kinase, encoded by DCK; evidence: experimental, PMID 1406603. Note: Despite of its name, deoxycytidine kinase catalyzes the phosphorylation of not only 2'-deoxycytidine but also 2'-deoxyadenosine and 2'-deoxyguanosine [PMID 3030413, 7494863]. The enzyme is a salvage-pathway enzyme, catalyzing the initial conversion of these three nucleosides into their monophosphate forms. It can utilize either ATP or UTP as phosphoryl donors, and based on comparison of in vitro kinetic data of cytarabine phosphorylation by both compounds it has been suggested that UTP is the in vivo relevant donor [PMID 2021937, 1406603]. In addition, the enzyme has the ability to phosphorylate deoxynucleosides of the non-physiological L-chirality [PMID 8385948]. The enzyme was shown to be a homodimer of identical 30 kDa subunits [PMID 2013338], and is located in the nucleus [PMID 9342341]. A cDNA encoding the enzyme has been isolated from a T-lymphoblast cDNA library and expressed in Escherichia coli. The cDNA was also transfecrted into murine L cells deficient for the enzyme, resulting in a 400-fold increase in 2'-deoxycytidine phosphorylating activity [PMID 1996353]. The gene has been assigned to chromosome 4 band q13.3-q21.1 [PMID 8406512]. The gene extends over more than 34 kilobases and the coding region is composed of 7 exons [PMID 8421671]. In addition to its normal function, the enzyme is responsible for the phosphorylation and pharmacological activation of several nucleoside analog prodrugs, including the anti-cancer drugs cytarabine, gemcitabine, cladribine and fludarabine and the anti-viral drugs lamivudine and emtracitabine [PMID 11830489, 11952160]. The crystal structures of the enzyme were determined as ternary complexes with the two enantiomeric forms of deoxyadenosine (D and L) as well as with multiple nucleoside analogs, and with either UDP or ADP bound to the donor site [PMID 12808445, 16421443, 17530837, 18377927].
   follows step 1

Genes (6): AICDA, CDA, TK1, TK2, TYMS, DCK

Identifier: PWY-7199
Pathway class: Pyrimidine Nucleotide Salvage
